Organism: Cercospora beticola 09-40
Core enzymes: NR-PKS

Genes, in cluster order
- CTB6 (CB0940_00830; PIB02402.1): short-chain dehydrogenase/reductase CTB6
- CTB4 (CB0940_00831; PIB02403.1): major facilitator superfamily transporter CTB4
- CTB2 (CB0940_00832; PIB02404.1): methyltransferase CTB2
- CTB1 (CB0940_00833; PIB02405.1): polyketide synthase CTB1
- CTB3 (CB0940_00834; PIB02398.1): dual O-methyltransferase/FAD-dependent monooxygenase CTB3
- CTB5 (CB0940_00835; PIB02399.1): FAD-dependent monooxygenase CTB5
- CTB7 (CB0940_00836; PIB02400.1): FAD-dependent monooxygenase CTB7
- CTB8 (CB0940_00837; PIB02401.1): transcription factor CTB8
- CB0940_00838 (PIB02406.1): hypothetical protein CB0940_00838
- CB0940_00839 (PIB02407.1): hypothetical protein CB0940_00839
- CB0940_00840 (PIB01160.1): phenylalanine ammonia-lyase CB0940_00840
- CFP (CB0940_00841; PIB01159.1): major facilitator superfamily transporter CFP
- CTB9 (CB0940_00842; PIB01162.1): 2OG-Fe(II)-dependent dioxygenase CTB9
- CTB10 (CB0940_00843; PIB01161.1): dehydratase CTB10
- CTB11 (CB0940_00844; PIB01156.1): fasciclin-like protein CTB11
- CTB12 (CB0940_00845; PIB01155.1): laccase CTB12

References: PMID 29844193, doi:10.1073/pnas.1712798115

The cluster makes cercosporin (FunBGCs FBGC00225).